htra1a (ZFIN:ZDB-GENE-040704-64)
GO-CAM causal activity model. Organism: Danio rerio.

Annotated activities:
- htra1a acts causally upstream of or within regulation of fibroblast growth factor receptor signaling pathway [PMID 22949504]